MIBiG BGC0001608: glidopeptin

Organism: [Polyangium] brachysporum (NCBI taxon 413882)
Biosynthetic class: NRPS, Type I
Locus: CP011371.1, positions 3068194-3115010
Annotation: completeness unknown, quality questionable.

Compounds
- glidopeptin

Assembly line
Modules named Unk have no recorded position, so they may be out of order or listed twice.
Module Unk01 on AAW51_2720 (NRPS type1): adenylation selecting lysine [Structure-based inference; Mass spectrometry]
Module Unk02 on AAW51_2720 (NRPS type1): adenylation selecting threonine [Structure-based inference; Mass spectrometry]
Module Unk03 on AAW51_2720 (NRPS type1): adenylation selecting leucine [Structure-based inference; Mass spectrometry]
Module Unk04 on AAW51_2720 (NRPS type1): adenylation selecting 2,4-diaminobutyric acid [Structure-based inference; Mass spectrometry]
Module Unk05 on AAW51_2719 (NRPS type1): adenylation selecting serine [Structure-based inference; Mass spectrometry]
Module Unk06 on AAW51_2719 (NRPS type1): adenylation selecting glutamic acid [Structure-based inference; Mass spectrometry]
Module Unk07 on AAW51_2719 (NRPS type1): adenylation selecting 2,4-diaminobutyric acid [Structure-based inference; Mass spectrometry]
Module Unk08 on AAW51_2721 (NRPS type1): adenylation selecting serine [Structure-based inference; Mass spectrometry]
Module Unk09 on AAW51_2721 (NRPS type1): adenylation selecting threonine [Structure-based inference; Mass spectrometry]
Module Unk10 on AAW51_2721 (NRPS type1): adenylation selecting asparagine [Structure-based inference; Mass spectrometry]
Module Unk11 on AAW51_2721 (NRPS type1): adenylation selecting glycine [Structure-based inference; Mass spectrometry]
Module Unk12 on AAW51_2721 (NRPS type1): adenylation selecting valine, dehydrovaline [Structure-based inference; Mass spectrometry]

Genes, in cluster order
- AAW51_2717 (AKJ29408.1): 2,4-diaminobutyrate 4-aminotransferase. predicted role: biosynthetic, additional; domain order Aminotran_3
- AAW51_2718 (AKJ29409.1): major facilitator superfamily. predicted role: transport
- AAW51_2719 (AKJ29410.1): peptide synthetase. predicted role: biosynthetic; domain order Condensation_Starter - AMP-binding - PCP - Condensation_Dual - AMP-binding - PCP - Condensation_LCL - AMP-binding - PCP
- AAW51_2720 (AKJ29411.1): peptide synthetase. predicted role: biosynthetic; domain order Condensation_Dual - AMP-binding - PCP - Condensation_LCL - AMP-binding - PCP - Condensation_Dual - AMP-binding - PCP - Condensation_LCL - AMP-binding - PCP
- AAW51_2721 (AKJ29412.1): peptide synthetase. predicted role: biosynthetic; domain order Condensation_Dual - AMP-binding - PCP - Condensation_LCL - AMP-binding - PCP - Condensation_LCL - AMP-binding - PCP - Condensation_Dual - AMP-binding - PCP - Condensation_LCL - AMP-binding - PCP - Thioesterase - Thioesterase
- AAW51_2722 (AKJ29413.1): metal-dependent hydrolase
- AAW51_2723 (AKJ29414.1): histidinol-phosphatase. predicted role: biosynthetic, additional
- AAW51_2724 (AKJ29415.1): membrane protein

References: PMID 29666226